Flowchart with decision-making pathway for an immediate thoracotomy after penetrating chest trauma
Immediate thoracotomy for penetrating injuries: ten years’ experience at a Dutch level I trauma center. O. J. F. Van Waes, et al. Eur J Trauma Emerg Surg. 2012 Oct;38(5):543-551. PMC3495272, F1

Flowchart with decision-making pathway for an immediate thoracotomy after penetrating chest trauma. ATLS advanced trauma life support, ED emergency department, SOL signs of life, SBP systolic blood pressure, GSW gunshot wound, SW stab wound, CT-angio computed tomography angiography. A hemodynamically unstable condition was defined as a SBP <100 mmHg with or without a response to resuscitation. A hemodynamically stable condition was defined as an SBP of ≥100 mmHg
